Organism: Rattus norvegicus
Source: PhosphoSitePlus regulatory sites

Modified sites with a known effect (3):
- S64 phosphorylation: SHPQRKTsRNRVYLH | function: enzymatic activity, inhibited; phosphorylation | note: downregulates phosphorylation of VASP S239 | PMID 18635821
- S107 phosphorylation: KIKENRNsSEKEDLE | function: enzymatic activity, induced | PMID 14630997
- S108 phosphorylation: IKENRNSsEKEDLER | function: enzymatic activity, induced | PMID 14630997

Protein: Gucy1a1 (guanylate cyclase 1 soluble subunit alpha 1)
Protein type: EC 4.6.1.2; Guanylyl cyclase; Lyase; Nucleotide Metabolism - purine; Receptor, misc.
UniProt: P19686
